# sporulation-regulated protein 28
KEGG ortholog K16947
Symbol: SPR28

Genes in model organisms
- Saccharomyces cerevisiae (budding yeast): SPR28
